(Gal)1 (GalNAc)1 (Glc)1 (Neu5Ac)3
KEGG glycan G12244

[Properties]
* Mass: 1419.3
* Composition: (Gal)1 (GalNAc)1 (Glc)1 (Neu5Ac)3

[Cross-references]
* CCSD
* GlyTouCan: G35228ZS
* JCGGDB: JCGG-STR015905
